Organism: Bos taurus
EC: 3.4.21.5
Specific function: Thrombin, which cleaves bonds after Arg and Lys, converts fibrinogen to fibrin and activates factors V, VII, VIII, XIII, and, in complex with thrombomodulin, protein C. Functions in blood homeostasis, inflammation and wound healing (By similarity).
Domains: Trypsin (PF00089), Kringle (PF00051), Gla (PF00594), Thrombin_light (PF09396)

## Pathways
Complement and coagulation cascades (map04610); Coronavirus disease - COVID-19 (map05171); Neuroactive ligand-receptor interaction (map04080); Phospholipase D signaling pathway (map04072); Platelet activation (map04611); Regulation of actin cytoskeleton (map04810)

## Associated metabolites
Fibrin

## Gene Ontology
Biological process: acute-phase response; positive regulation of blood coagulation; protein polymerization; proteolysis; platelet activation
Cellular component: extracellular space; collagen-containing extracellular matrix
Molecular function: calcium ion binding; serine-type endopeptidase activity; fibrinogen binding

## References
PMID 3379642, PMID 6326805, PMID 3000440, PMID 1856869, PMID 1547238, PMID 1560020, PMID 1517214, PMID 1518046, PMID 9342325, PMID 12923575

Protein: Prothrombin (gene F2, UniProt P00735, HMDBP13489); also called Coagulation factor II